ATP22 (SGD:S000002758)
GO-CAM causal activity model. Organism: Saccharomyces cerevisiae S288C.

Annotated activities:
- ATP22 acts in positive regulation of mitochondrial translation (input ATP6) [genetic interaction: PMID 17110482]
- ATP22 acts in proton-transporting two-sector ATPase complex assembly [mutant phenotype: PMID 17110482]
- ATP22 has translation regulator activity; input ATP6 [mutant phenotype: PMID 17110482]
Other statements:
- ATP22 (located in mitochondrial inner membrane) [direct assay: PMID 12646576]